Chlordan
Catostomus macrocheilus, Comparative Toxicogenomics Database, MeSH D002706

Chlordan analog affects the expression of mRNA:
- INTS14, SCMH1, SCPEP1, SERINC1, TRIM14 (PMID 24050789)
